Ehlers-Danlos syndrome 6B
Organism: Homo sapiens
Source: DisGeNet, disease

Members (2):
PRDM5, ZNF469